Organism: Mus musculus

Receptors in cell-cell communication lists:
1. NONE: listed by Yuzwa 2016

Ligand: Psip1
Protein name: PC4 and SFRS1-interacting protein